nmur3 (ZFIN:ZDB-GENE-130530-567)
GO-CAM causal activity model. Organism: Danio rerio.

Annotated activities:
- nmur3 acts causally upstream of or within circadian behavior [genetic interaction: PMID 26889812]